SCAMP1: innate immunity interactions
Curated in InnateDB. Organism: Homo sapiens.

- SCAMP1 interacts with Stat3 (physical association). pull down, epithelial cell, embryonic kidney cell line, PMID 24013128